Pathway figure: Models of piRNA pathway silencing in distinct tissues of the Drosophila ovary
Paper: Molecular Evolution of piRNA and Transposon Control Pathways in Drosophila. C.D. Malone, et al. Cold Spring Harb Symp Quant Biol. ;74:225-234. PMC3181074, F2
Possible Drosophila melanogaster genes, matched automatically to the figure's text: piwi, plu, aub, ncn, rc, AGO3, On, Nu, fc

Caption: Models of piRNA pathway silencing in distinct tissues of the Drosophila ovary. Germline and somatic cells of the Drosophila ovary use vastly different mechanisms to combat particular transposon threats. (A) In somatic cells of the ovary, flamenco cluster transcription precedes its processing to piRNAs that are directly loaded into the Piwi protein, which targets somatically expressed transposons (gypsy family) for silencing. Given Piwi’s nuclear localization, regulation is likely occurring at the transcriptional level. (TGS) Transcriptional gene silencing. (B) The Aub and AGO3 proteins actively cycle in a germline-specific feed forward amplification loop to generate a potent and abundant pool of silencing-capable piRNAs. (C) Piwi may act similarly in the germline as in the soma. Here, the Piwi protein may directly bind antisense, cluster-derived piRNAs to silence elements by TGS. Additionally, Piwi may serve as a low-level recipient or participant with AGO3 in the ping-pong cycle. (D) Diagram of a mid/late-stage egg chamber of the Drosophila ovary. (NC) Nurse cell (germline); (NCN) nurse cell nucleus; (OO) oocyte; (ON) oocyte nucleus; (NU) nuage; (FC) follicular cell (somatic); (RC) ring canal.
